Cish: innate immunity interactions
Curated in InnateDB. Organism: Mus musculus.

CSF3R physically interacts with Cish (physical interaction). affinity chromatography technology, pro-B cell, peripheral blood, PMID 15470047
CUL2 interacts with Cish (physical association). anti tag coimmunoprecipitation, embryonic kidney cell line, PMID 18420585
Cish interacts with Bcl2l11 (physical association). anti bait coimmunoprecipitation, embryonic kidney cell line, PMID 18420585; anti tag coimmunoprecipitation, embryonic kidney cell line, PMID 18420585
Cish interacts with EPOR (physical association). mammalian protein protein interaction trap, PMID 15644415; mammalian protein protein interaction trap, PMID 11781573; anti bait coimmunoprecipitation, lymphoid cell line, PMID 9774439; pull down, embryonic kidney cell line, PMID 11781573
Cish interacts with Lepr (physical association). two hybrid, PMID 16698021; transcriptional complementation assay, embryonic kidney cell line, PMID 16684815; affinity chromatography technology, PMID 16684815
Cish interacts with Stat5a (transcriptional regulation). electrophoretic mobility supershift assay, embryonic kidney cell line, PMID 15652752; transcriptional complementation assay, embryonic kidney cell line, PMID 9129017
Cish physically interacts with Cul5 (physical interaction). anti tag coimmunoprecipitation, kidney cell line, PMID 18508766; pull down, PMID 19385048
Complex of 4 interactors (physical association). anti bait coimmunoprecipitation, lymphocyte, spleen, PMID 12618484
Csf2rb interacts with Cish (physical association). anti bait coimmunoprecipitation, myeloid cell, PMID 7796808
Egr2 interacts with Cish (physical association; Cish dna). chromatin immunoprecipitation assay, CD4-positive helper T cell, lymphoid tissue, PMID 23548837
Epor interacts with Cish (physical association). anti bait coimmunoprecipitation, PMID 7796808; coimmunoprecipitation, PMID 7796808; affinity chromatography technology, PMID 12441334
GNB2L1 interacts with Cish (physical association). anti tag coimmunoprecipitation, embryonic kidney cell line, PMID 18420585
IL2RB interacts with Cish (physical association). anti bait coimmunoprecipitation, PMID 10514520
MPL interacts with Cish (physical association). pull down, PMID 10517496
Prkcq interacts with Cish (physical association). anti bait coimmunoprecipitation, lymphocyte, spleen, PMID 12618484; anti bait coimmunoprecipitation, lymphocyte, spleen, PMID 10727460; affinity chromatography technology, PMID 12618484
Socs2 interacts with Cish (physical association). transcriptional complementation assay, embryonic kidney cell line, PMID 16684815; anti tag coimmunoprecipitation, embryonic kidney cell line, PMID 16684815; affinity chromatography technology, PMID 16684815
Socs2 physically interacts with Cish (physical interaction). anti tag coimmunoprecipitation, kidney cell line, PMID 16956890
Stat4 interacts with Cish (transcriptional regulation; Cish dna). chromatin immunoprecipitation array, CD4-positive helper T cell, PMID 19710469
TCEB1 physically interacts with Cish (physical interaction). anti tag coimmunoprecipitation, kidney cell line, PMID 18508766; pull down, PMID 19385048